SEC61A1: pathway-derived functional interactions
Reactome functional interaction network. Organism: Homo sapiens.

SEC61A1 is functionally linked, without direction, to [same complex] SEC61B, SEC61G.
SEC61A1 is functionally linked, without direction, to [same reaction] EDEM1.